# membrane protein EpsK
KEGG ortholog K19418
Symbol: epsK

Genes in model organisms
Bacillus subtilis subsp. subtilis 168: epsK
